DCP1A (DCP1 decapping enzyme homolog A (S. cerevisiae))
Signalling relations curated in SPIKE. Organism: Homo sapiens.

Interacts with: SMAD4 (IP) [PMID 12023040, 15231748, 16189514]; DCP1B (Y2H) [PMID 17145710]; DCP2 (Y2H) [PMID 12417715, 17145710]; DDX6 (Y2H) [PMID 16364915, 17145710]; XRN1 (Y2H) [PMID 17145710]; DCP1A [PMID 16364915]; DCP1A [PMID 16364915]; EDC4 (Y2H) [PMID 16364915, 17145710]; EDC3 (Y2H) [PMID 16364915, 17145710]; UPF1 (Y2H) [PMID 12417715, 17145710]; ZFP36 (Y2H) [PMID 16364915, 17145710]; YWHAZ [PMID 15161933]; LSM8 (Y2H) [PMID 17145710]